Target: KCTD11
Organism: Homo sapiens
Identifier: Q693B1
Protein name: BTB/POZ domain-containing protein KCTD11

Regulation collected from pathway and interaction resources:
SP1 (Transcription factor Sp1) induces transcription of KCTD11 [ExTRI, GEREDB, JASPAR, TRRUST, DoRothEA confidence C; PMID 20591193]
Binding partners, no direction known: CUL3 [BioGRID, HINT, SPIKE; PMID 21237243, 20081843, 25974686]

Intercellular roles and location: intracellular